Type: synthetic organic

Targets:
- AKT serine/threonine kinase 1 [AKT1] (inhibitor, inhibition; pKi 10.1; human; PMID 24978597)
- AKT serine/threonine kinase 2 [AKT2] (inhibitor, inhibition; pKi 8.7; human; PMID 24978597)
- AKT serine/threonine kinase 3 [AKT3] (inhibitor, inhibition; pKi 8.6; human; PMID 24978597)

Ligand: afuresertib